Curated chemical-gene interactions, Comparative Toxicogenomics Database
Organism: Homo sapiens

The compound results in increased expression of protein:
- NAIP (PMID 15729293)

Interactions in context:
- the compound inhibits the reaction [Amphetamine promotes the reaction [TNF protein results in increased expression of F3 protein]] (PMID 20118172)

Compound: 3-((4-(4-chlorophenyl)piperazin-1-yl)methyl)-1H-pyrrolo(2,3-b)pyridine (MeSH C099630)
